methanol oxidation to formaldehyde I

Organisms with evidence: Methylorubrum extorquens AM1, Methylobacterium organophilum, Paracoccus denitrificans
Source: MetaCyc

Steps:
1. methanol + 2 oxidized cytochrome cL => formaldehyde + 2 reduced cytochrome cL + 2 H+ (EC 1.1.2.7, 1.1.2.e; RXN-2861)
   enzyme: methanol dehydrogenase [Methylobacterium extorquens], encoded by mxaF (MexAM1_META1p4538) + mxaI (MexAM1_META1p4535); cofactors: Ca2+, pyrroloquinoline quinone; located in periplasm (sensu Gram-negative Bacteria)
   enzyme: methanol dehydrogenase [Methylobacterium organophilum], encoded by mxaF (P15279); cofactors: Ca2+, pyrroloquinoline quinone
   enzyme: methanol dehydrogenase [Paracoccus denitrificans], encoded by mxaF (P12293) + moxI (P29898); cofactors: pyrroloquinoline quinone; activated by Ca2+ (allosteric)
   enzyme: methanol dehydrogenase [Methylobacterium organophilum], encoded by mxaI

Genes (3): mxaF, mxaI, moxI

Identifier: PWY-6966
Synonyms: methylotrophy
Pathway class: Methanol Oxidation
Expected taxonomic range: Pseudomonadota
